MNXR100478: Binding of guar gums with glycocholate in the intestinal lumen, reducing serum cholsterol levels.

Reaction: glycocholate (MNXM1371202) + Gums (MNXM163404) = Guar gum-glycocholate complex (MNXM164826)
Not balanced or not checked.
Compounds:
- glycocholate (MNXM1371202; chebi:29746), C26H42NO6, charge -1, SMILES C[C@H](CCC(=O)NCC(=O)[O-])[C@H]1CC[C@H]2[C@@H]3[C@H](O)C[C@@H]4C[C@H](O)CC[C@]4(C)[C@H]3C[C@H](O)[C@]12C
- Gums (MNXM163404; biggM:gum)
- Guar gum-glycocholate complex (MNXM164826; biggM:gumgchol)

The same reaction in each source database:
- BiGG GUMGCHLe (Binding of guar gums with glycocholate in the intestinal lumen, reducing serum cholsterol levels.): Guar gum-glycocholate complex = Glycocholate + Gums
